Glycolysis/Gluconeogenesis in Saccharomyces cerevisiae
Subsystem of OptFlux repository model iMH805_775, a genome-scale metabolic model of Saccharomyces cerevisiae. It holds 35 reactions.

1. enolase (455)
   D-Glycerate 2-phosphate ⇌ H2O + Phosphoenolpyruvate  (cytoplasm)
   Evidence: PMID 7520111

2. pyruvate kinase (1116), EC 2.7.1.40
   ADP + H+ + Phosphoenolpyruvate ⇌ ATP + Pyruvate  (cytoplasm)
   Evidence: PMID 6185493

3. pyruvate kinase (1680), EC 2.7.1.40
   ADP + H+ + Phosphoenolpyruvate ⇌ ATP + Pyruvate  (cytoplasm)
   Evidence: PMID 6185493

4. enolase (1442)
   D-Glycerate 2-phosphate ⇌ H2O + Phosphoenolpyruvate  (cytoplasm)
   Evidence: PMID 7520111

5. enolase (1443), EC 4.2.1.11
   D-Glycerate 2-phosphate ⇌ H2O + Phosphoenolpyruvate  (cytoplasm)
   Evidence: PMID 7520111

6. enolase (1444), EC 4.2.1.11
   D-Glycerate 2-phosphate ⇌ H2O + Phosphoenolpyruvate  (cytoplasm)
   Evidence: PMID 7520111

7. enolase (1445), EC 4.2.1.11
   D-Glycerate 2-phosphate ⇌ H2O + Phosphoenolpyruvate  (cytoplasm)
   Evidence: PMID 7520111

8. D-Fructose 1-phosphate D-glyceraldehyde-3-phosphate-lyase (556), EC 4.1.2.13
   D-Fructose 1-phosphate ⇌ Dihydroxyacetone phosphate + D-Glyceraldehyde  (cytoplasm)

9. fructose-bisphosphate aldolase (555), EC 4.1.2.13
   D-Fructose 1,6-bisphosphate ⇌ Dihydroxyacetone phosphate + Glyceraldehyde 3-phosphate  (cytoplasm)
   Evidence: PMID 8435847

10. Sedoheptulose 1,7-bisphosphate D-glyceraldehyde-3-phosphate-lyase (557), EC 4.1.2.13
   Sedoheptulose 1,7-bisphosphate ⇌ Dihydroxyacetone phosphate + D-Erythrose 4-phosphate  (cytoplasm)

11. triose-phosphate isomerase (1245), EC 5.3.1.1
   Dihydroxyacetone phosphate ⇌ Glyceraldehyde 3-phosphate  (cytoplasm)
   Evidence: PMID 6759603

12. glyceraldehyde-3-phosphate dehydrogenase (617), EC 1.2.1.12
   Glyceraldehyde 3-phosphate + NAD+ + Phosphate ⇌ 3-Phospho-D-glyceroyl phosphate + H+ + NADH  (cytoplasm)
   Evidence: PMID 3905788

13. Diphosphoglyceromutase (428), EC 5.4.2.1
   3-Phospho-D-glyceroyl phosphate ⇌ 2,3-Disphospho-D-glycerate + H+  (cytoplasm)
   Evidence: PMID 6313356

14. phosphoglycerate kinase (1023), EC 2.7.2.3
   3-Phospho-D-glycerate + ATP ⇌ 3-Phospho-D-glyceroyl phosphate + ADP  (cytoplasm)
   Evidence: PMID 6347186

15. glyceraldehyde-3-phosphate dehydrogenase (1501), EC 1.2.1.12
   Glyceraldehyde 3-phosphate + NAD+ + Phosphate ⇌ 3-Phospho-D-glyceroyl phosphate + H+ + NADH  (cytoplasm)
   Evidence: PMID 3905788

16. glyceraldehyde-3-phosphate dehydrogenase (1502), EC 1.2.1.12
   Glyceraldehyde 3-phosphate + NAD+ + Phosphate ⇌ 3-Phospho-D-glyceroyl phosphate + H+ + NADH  (cytoplasm)
   Evidence: PMID 3905788

17. Glucokinase (656), EC 2.7.1.2
   ATP + D-Glucose ⇌ ADP + beta-D-glucose 6-phosphate + H+  (cytoplasm)
   Evidence: PMID 6357942

18. Glucose-6-phosphate isomerase (607), EC 5.3.1.9
   D-Glucose 6-phosphate ⇌ beta-D-glucose 6-phosphate  (cytoplasm)

19. Glucose-6-phosphate isomerase (608), EC 5.3.1.9
   beta-D-glucose 6-phosphate ⇌ D-Fructose 6-phosphate  (cytoplasm)

20. hexokinase (D-fructose:ATP) (737), EC 2.7.1.1
   ATP + D-Fructose ⇌ ADP + D-Fructose 6-phosphate + H+  (cytoplasm)

21. phosphofructokinase (1016), EC 2.7.1.11
   ATP + D-Fructose 6-phosphate ⇌ ADP + D-Fructose 1,6-bisphosphate + H+  (cytoplasm)
   Evidence: PMID 3007939

22. glucose-6-phosphate isomerase (1022), EC 5.3.1.9
   D-Glucose 6-phosphate ⇌ D-Fructose 6-phosphate  (cytoplasm)
   Evidence: PMID 8435847

23. hexokinase (D-fructose:ATP) (1552), EC 2.7.1.1
   ATP + D-Fructose ⇌ ADP + D-Fructose 6-phosphate + H+  (cytoplasm)

24. hexokinase (D-glucose:ATP) (735), EC 2.7.1.1
   ATP + D-Glucose ⇌ ADP + D-Glucose 6-phosphate + H+  (cytoplasm)
   Evidence: PMID 6394965

25. hexokinase (D-glucose:ATP) (1549), EC 2.7.1.1
   ATP + D-Glucose ⇌ ADP + D-Glucose 6-phosphate + H+  (cytoplasm)
   Evidence: PMID 6394965

26. hexokinase (D-glucose:ATP) (1550), EC 2.7.1.2
   ATP + D-Glucose ⇌ ADP + D-Glucose 6-phosphate + H+  (cytoplasm)
   Evidence: PMID 6394965

27. hexokinase (D-mannose:ATP) (736), EC 2.7.1.1
   ATP + D-Mannose ⇌ ADP + H+ + D-Mannose 6-phosphate  (cytoplasm)

28. hexokinase (D-mannose:ATP) (1551), EC 2.7.1.1
   ATP + D-Mannose ⇌ ADP + H+ + D-Mannose 6-phosphate  (cytoplasm)

29. pyruvate dehydrogenase (dihydrolipoamide dehydrogenase) (1009), EC 1.2.4.2
   Dihydrolipoamide + NAD+ ⇌ H+ + Lipoamide + NADH  (mitochondrion)

30. pyruvate dehydrogenase (1010), EC 1.2.4.1
   CoA + NAD+ + Pyruvate ⇌ Acetyl-CoA + CO2 + NADH  (mitochondrion)
   Evidence: PMID 8433986

31. Phosphofructokinase (1018), EC 2.7.1.11
   ATP + D-Tagatose 6-phosphate ⇌ ADP + H+ + D-Tagatose 1,6-biphosphate  (cytoplasm)

32. phosphofructokinase (s7p) (1019), EC 2.7.1.11
   ATP + Sedoheptulose 7-phosphate ⇌ ADP + H+ + Sedoheptulose 1,7-bisphosphate  (cytoplasm)

33. phosphoglycerate mutase (1025), EC 5.4.2.1
   D-Glycerate 2-phosphate ⇌ 3-Phospho-D-glycerate  (cytoplasm)
   Evidence: PMID 3033435

34. phosphoglycerate mutase (1655), EC 5.4.2.1
   D-Glycerate 2-phosphate ⇌ 3-Phospho-D-glycerate  (cytoplasm)
   Evidence: PMID 3033435

35. phosphoglycerate mutase (1656), EC 5.4.2.1
   D-Glycerate 2-phosphate ⇌ 3-Phospho-D-glycerate  (cytoplasm)
   Evidence: PMID 3033435